UMP biosynthesis via salvage pathway in Escherichia coli O6:H1 (strain CFT073 / ATCC 700928 / UPEC)

Class: Pyrimidine metabolism

Sub-pathway: UMP from uracil
Step 1 of 1: Uracil phosphoribosyltransferase, gene upp (c3015), UniProt P0A8F1, EC 2.4.2.9
  UMP + diphosphate = 5-phospho-alpha-D-ribose 1-diphosphate + uracil [RHEA:13017]
  Cofactors: Mg(2+)
  Regulation: Allosterically activated by GTP.
  Evidence for the pathway: by sequence model

Sub-pathway: UMP from uridine
Step 1 of 1: Uridine kinase, gene udk (c2593), UniProt P0A8F5, EC 2.7.1.48
  uridine + ATP = UMP + ADP + H(+) [RHEA:16825]
  cytidine + ATP = CMP + ADP + H(+) [RHEA:24674]
  Location: Cytoplasm
